KIAA0408
Signalling relations curated in SPIKE. Organism: Homo sapiens.

Interacts with: CCDC85B (Y2H) [PMID 16189514]; CARD9 (IP) [PMID 16189514]; MDFI (IP) [PMID 16189514, 16713569]; MAGEA11 (IP) [PMID 16189514]; KRT15 (IP) [PMID 16189514]; SORBS3 (Y2H) [PMID 16189514]; DTNBP1 (Y2H) [PMID 17145710]; SFN (IP) [PMID 16189514]; YWHAG (IP) [PMID 16189514]; HOOK2 (IP) [PMID 16189514]; VIM (IP) [PMID 16189514]; TEX11 (IP) [PMID 16189514, 16713569]; TRIM37 (IP) [PMID 16189514, 16713569]; ABI3 (IP) [PMID 16189514]; TRAF2 (IP) [PMID 16189514, 16713569]; BEGAIN (Y2H) [PMID 16189514]; AP2B1 (IP) [PMID 16189514]; GFAP (IP) [PMID 16189514]; CEP72 (Y2H) [PMID 16189514]